Pathway: pyridoxine 5'-phosphate biosynthesis
Organism: Porphyromonas gingivalis (strain ATCC BAA-308 / W83)

Class: Cofactor biosynthesis

Sub-pathway: pyridoxine 5'-phosphate from D-erythrose 4-phosphate
Step 2 of 5: Erythronate-4-phosphate dehydrogenase, gene pdxB (PG_1220), UniProt Q7MV70, EC 1.1.1.290
  4-phospho-D-erythronate + NAD(+) = (R)-3-hydroxy-2-oxo-4-phosphooxybutanoate + NADH + H(+) [RHEA:18829]
  Location: Cytoplasm
  Evidence for the pathway: by sequence model
Step 3 of 5: Phosphoserine aminotransferase, gene serC (PG_1278), UniProt Q7MV30, EC 2.6.1.52
  O-phospho-L-serine + 2-oxoglutarate = 3-phosphooxypyruvate + L-glutamate [RHEA:14329]
  4-(phosphooxy)-L-threonine + 2-oxoglutarate = (R)-3-hydroxy-2-oxo-4-phosphooxybutanoate + L-glutamate [RHEA:16573]
  Cofactors: pyridoxal 5'-phosphate
  Location: Cytoplasm
  Evidence for the pathway: by sequence model
Step 5 of 5: Pyridoxine 5'-phosphate synthase, gene pdxJ (PG_0630), UniProt Q51843, EC 2.6.99.2
  3-amino-2-oxopropyl phosphate + 1-deoxy-D-xylulose 5-phosphate = pyridoxine 5'-phosphate + phosphate + 2 H2O + H(+) [RHEA:15265]
  Location: Cytoplasm
  Function: Catalyzes the complicated ring closure reaction between the two acyclic compounds 1-deoxy-D-xylulose-5-phosphate (DXP) and 3-amino-2-oxopropyl phosphate (1-amino-acetone-3-phosphate or AAP) to form pyridoxine 5'-phosphate (PNP) and inorganic phosphate.
  Evidence for the pathway: by sequence model
